Reaction: (5-hydroxyindol-3-yl)acetate [side 1] = (5-hydroxyindol-3-yl)acetate [side 2]
Mass and charge balanced. Transport between compartments.
Compounds:
- (5-hydroxyindol-3-yl)acetate (MNXM732179; chebi:62622), C10H8NO3, charge -1, SMILES O=C([O-])CC1=CNC2=C1C=C(O)C=C2

The same reaction in each source database:
- BiGG: 5-Hydroxyindoleacetate [model boundary] = 5-Hydroxyindoleacetate [extracellular]

Names: Exchange of 5-Hydroxyindoleacetate

Source identifiers: BiGG EX_5hoxindoa_e
MetaNetX MNXR156395
